spermine(in) + n H(+)(out) = spermine(out) + n H(+)(in)
Rhea reaction RHEA:74263

Left side:
- spermine [spermine(4+)] (inside): CHEBI:45725; formula C10H30N4, charge 4; SMILES [NH3+]CCC[NH2+]CCCC[NH2+]CCC[NH3+]
- n x H(+) [hydron] (outside): CHEBI:15378; formula H, charge 1; SMILES [H+]
Right side:
- spermine [spermine(4+)] (outside): CHEBI:45725; formula C10H30N4, charge 4; SMILES [NH3+]CCC[NH2+]CCCC[NH2+]CCC[NH3+]
- n x H(+) [hydron] (inside): CHEBI:15378; formula H, charge 1; SMILES [H+]
Reaction SMILES (left to right): [NH3+]CCC[NH2+]CCCC[NH2+]CCC[NH3+].[H+].[H+].[H+].[H+].[H+]>>[NH3+]CCC[NH2+]CCCC[NH2+]CCC[NH3+].[H+].[H+].[H+].[H+].[H+]
Status: approved, transport across a membrane, chemically balanced.

Enzymes curated in Swiss-Prot (5 proteins, 5 organisms):
- Homo sapiens (Human): SLC18B1, MFS-type transporter SLC18B1 (Q6NT16; physiological direction left-to-right; experimental; PMID:25355561)
- Mus musculus (Mouse): Slc18b1, MFS-type transporter SLC18B1 (D3Z5L6; physiological direction left-to-right; by similarity)
- Rattus norvegicus (Rat): Slc18b1, MFS-type transporter SLC18B1 (D4A9K4; physiological direction left-to-right; by similarity)
- Saccharomyces cerevisiae (strain ATCC 204508 / S288c) (Baker's yeast): TPO1, Polyamine transporter 1 (Q07824; physiological direction left-to-right; curator inference; PMID:15637075)
- Schizosaccharomyces pombe (strain 972 / ATCC 24843) (Fission yeast): shp2, Polyamine transporter shp2 (O74829; physiological direction left-to-right; by similarity)

Literature: PMID:25355561
